Organisms with evidence: not recorded in this copy
Source: MetaCyc

Reactions in order:
1. coenzyme A + an [acetoin dehydrogenase E2 protein] N6-S-acetyldihydrolipoyl-L-lysine => acetyl-CoA + an [acetoin dehydrogenase E2 protein] N6-dihydrolipoyl-L-lysine
   enzyme: acetoin dehydrogenase system, gene not recorded
   follows step 3
2. an [acetoin dehydrogenase E2 protein] N6-dihydrolipoyl-L-lysine + NAD+ => an [acetoin dehydrogenase E2 protein] N6-lipoyl-L-lysine + NADH + H+
   enzyme: acetoin dehydrogenase system, gene not recorded
3. acetoin + an [acetoin dehydrogenase E2 protein] N6-lipoyl-L-lysine => an [acetoin dehydrogenase E2 protein] N6-S-acetyldihydrolipoyl-L-lysine + acetaldehyde
   enzyme: acetoin dehydrogenase system, gene not recorded

The pathway described above is: acetoin degradation

Identifier: PWY-6028
Pathway class: Carbohydrate Degradation
Expected taxonomic range: Bacteria
